Cell Envelope Biosynthesis in an organism that the file does not name
Subsystem of Published model iCB925, a genome-scale metabolic model of an organism that the file does not name. It holds 21 reactions and 34 genes.
The model file names no subsystems; reactions are grouped by the subsystem or pathway that their identifiers have in BiGG, VMH, KEGG or MetaCyc, so a group may be only a fragment of its pathway.

reaction | equation | compartment | EC | gene rule | PMID
Glucose-1-phosphate thymidylyltransferase | dttp + g1p + h => dtdpglu + ppi | cytoplasm | 2.7.7.24 | Cbei_2602 or Cbei_4756 | -
DTDPglucose 4,6-dehydratase | dtdpglu => dtdp4d6dg + h2o | cytoplasm | 4.2.1.46 | Cbei_2578 or Cbei_4754 | -
DTDP-4-dehydrorhamnose 3,5-epimerase | dtdp4d6dg => dtdp4d6dm | cytoplasm | 5.1.3.13 | Cbei_2601 or Cbei_4755 | -
DTDP-4-dehydrorhamnose reductase | dtdp4d6dm + h + nadph => dtdprmn + nadp | cytoplasm | 1.1.1.133 | Cbei_2579 or Cbei_4752 | -
Glutamine-fructose-6-phosphate transaminase | f6p + gln-L => gam6p + glu-L | cytoplasm | 2.6.1.16 | Cbei_0246 or Cbei_4556 or Cbei_4799 | -
Phosphoglucosamine mutase | gam6p => gam1p | cytoplasm | 5.4.2.10 | Cbei_0210 | -
Glucosamine-1-phosphate N-acetyltransferase | accoa + gam1p => acgam1p + coa + h | cytoplasm | 2.3.1.157, 2.3.1.4 | Cbei_0081 | -
UDP-N-acetylglucosamine diphosphorylase | acgam1p + h + utp => ppi + uacgam | cytoplasm | 2.7.7.23 | Cbei_0081 | -
UDP-N-acetylglucosamine 2-epimerase | uacgam <=> uacmam | cytoplasm | 5.1.3.14 | Cbei_0410 or Cbei_4627 | -
UDP-N-acetylglucosamine 1-carboxyvinyltransferase | pep + uacgam => pi + uaccg | cytoplasm | 2.5.1.7 | Cbei_0421 or Cbei_5062 | -
UDP-N-acetylenolpyruvoylglucosamine reductase | h + nadph + uaccg => nadp + uamr | cytoplasm | 1.3.1.98 | Cbei_1037 or Cbei_4858 | -
UDP-N-acetylmuramoyl-L-alanine synthetase | ala-L + atp + uamr => adp + h + pi + uama | cytoplasm | 6.3.2.8 | Cbei_0078 | -
UDP-N-acetylmuramoyl-L-alanyl-D-glutamate synthetase | atp + glu-D + uama => adp + h + pi + uamag | cytoplasm | 6.3.2.9 | Cbei_0107 | -
UDP-N-acetylmuramoyl-L-alanyl-D-glutamyl-meso-2,6-diaminopimelate synthetase | 26dap-M + atp + uamag => adp + h + pi + ugmd | cytoplasm | 6.3.2.13 | Cbei_1308 or Cbei_1580 | -
UDP-N-acetylmuramoyl-L-alanyl-D-glutamyl-meso-2,6-diaminopimeloyl-D-alanyl-D-alanine synthetase | alaala + atp + ugmd => adp + h + pi + ugmda | cytoplasm | 6.3.2.10 | Cbei_1581 | -
Phospho-N-acetylmuramoyl-pentapeptide-transferase (meso-2,6-diaminopimelate) | udcpp + ugmda => uagmda + ump | cytoplasm | 2.7.8.13 | Cbei_1582 | -
UDP-N-acetylglucosamine-N-acetylmuramyl-(pentapeptide)pyrophosphoryl-undecaprenol N-acetylglucosamine transferase | uacgam + uagmda => h + uaagmda + udp | cytoplasm | 2.4.1.227 | Cbei_4320 | -
Glutamate racemase | glu-L <=> glu-D | cytoplasm | 5.1.1.3 | Cbei_0032 or Cbei_3599 | -
Mannose-1-phosphate guanylyltransferase (GDP) | gdp + h + man1p => gdpmann + pi | cytoplasm | 2.7.7.22 | Cbei_0318 | -
Undecaprenyl-diphosphatase | h2o + udcpdp => h + pi + udcpp | cytoplasm | - | Cbei_0997 or Cbei_2339 | -
UDPglucose 6-dehydrogenase | h2o + 2 nad + udpg <=> 3 h + 2 nadh + udpglcur | cytoplasm | 1.1.1.22 | Cbei_4880 or Cbei_4738 or Cbei_4708 | -